3alpha,7alpha,12alpha,26-Tetrahydroxy-5beta-cholestane + Oxygen + 2 H+ + 2 Reduced adrenal ferredoxin <=> 3alpha,7alpha,12alpha-Trihydroxy-5beta-cholestan-26-al + 2 H2O + 2 Oxidized adrenal ferredoxin
KEGG reaction R03507

[Equation]
3alpha,7alpha,12alpha,26-Tetrahydroxy-5beta-cholestane + Oxygen + 2 H+ + 2 Reduced adrenal ferredoxin <=> 3alpha,7alpha,12alpha-Trihydroxy-5beta-cholestan-26-al + 2 H2O + 2 Oxidized adrenal ferredoxin

[Compounds]
H2O (C00001, H2O)
Oxygen (C00007, O2)
H+ (C00080, H)
Reduced adrenal ferredoxin (C00662)
Oxidized adrenal ferredoxin (C00667)
3alpha,7alpha,12alpha-Trihydroxy-5beta-cholestan-26-al (C01301, C27H46O4)
3alpha,7alpha,12alpha,26-Tetrahydroxy-5beta-cholestane (C05446, C27H48O4)

[Substrate-product pairs]
3alpha,7alpha,12alpha-Trihydroxy-5beta-cholestan-26-al / 3alpha,7alpha,12alpha,26-Tetrahydroxy-5beta-cholestane (RC00099)

[Enzymes]
cholestanetriol 26-monooxygenase (EC 1.14.15.15)

[Cross-references]
RHEA: 40234
